Compound: Latarcin 3a
KEGG compound C20105

## Properties
- Sequence: SWKSMAKKLK EYMEKLKQRA
- Type: Peptide

## Classification
- Natural toxins > Venoms > Spider venoms > Latarcins

## Cross-references
- PubChem: 135626565
